Reaction: GDP-mannose:D-glycerate 2-alpha-D-mannosyltransferase
KEGG reaction R09666

Equation
GDP-mannose + D-Glycerate <=> GDP + 2-O-(alpha-D-Mannosyl)-D-glycerate

Compounds
  GDP (C00035, C10H15N5O11P2)
  GDP-mannose (C00096, C16H25N5O16P2)
  D-Glycerate (C00258, C3H6O4)
  2-O-(alpha-D-Mannosyl)-D-glycerate (C11544, C9H16O9)

Substrate-product pairs
  GDP / GDP-mannose (RC00005)
  D-Glycerate / 2-O-(alpha-D-Mannosyl)-D-glycerate (RC00397)

Pathways
  Fructose and mannose metabolism (map00051)
  Metabolic pathways (map01100)

Enzymes
  mannosylglycerate synthase (EC 2.4.1.269)

Orthologs
  mannosylglycerate synthase (mgs, K18818)

Cross-references
  RHEA: 30642
